Reaction: 1,4-diguanidinobutane amidinohydrolase
KEGG reaction R01418

## Equation
Agmatine + Urea <=> Arcaine + H2O

## Compounds
* H2O (C00001, H2O)
* Urea (C00086, CH4N2O)
* Agmatine (C00179, C5H14N4)
* Arcaine (C03047, C6H16N6)

## Substrate-product pairs
* Agmatine / Arcaine (RC00024)
* Urea / Arcaine (RC00329)

## Enzymes
* diguanidinobutanase (EC 3.5.3.20)

## Cross-references
* RHEA: 13600
